Organism: Staphylococcus aureus (strain JH1)

Sub-pathway: D-glyceraldehyde 3-phosphate and acetaldehyde from 2-deoxy-alpha-D-ribose 1-phosphate
Step 1 of 2: Phosphopentomutase, gene deoB (SaurJH1_0130), UniProt A6TXS4, EC 5.4.2.7
  2-deoxy-alpha-D-ribose 1-phosphate = 2-deoxy-D-ribose 5-phosphate [RHEA:27658]
  alpha-D-ribose 1-phosphate = D-ribose 5-phosphate [RHEA:18793]
  Cofactors: Mn(2+)
  Location: Cytoplasm
  Evidence for the pathway: by sequence model

Pathway: 2-deoxy-D-ribose 1-phosphate degradation (carbohydrate degradation) in Staphylococcus aureus (strain JH1).
